# MurR regulon

Organism: Pediococcus pentosaceus ATCC 25745
Source: RegPrecise 3
Regulator type: Transcription factor
Size: 3 genes in 1 operons
Method: comparative genomics reconstruction; positions are relative to the first gene's start codon

Regulated operons:
- murQ-murP-murR. Site: TTGAAATGTTATTTCTT at -66 (score 5.7). Genes: murQ (PEPE_1043): N-acetylmuramic acid 6-phosphate etherase (EC 4.2.-.-); murP (PEPE_1042): MurNAc-specific PTS system, EIIBC component; murR (PEPE_1041): N-acetylmuramate utilization transcriptional regulator MurR, RpiR family.

Biological process: N-acetylmuramate utilization
Effector: N-acetylmuramate-6-phosphate
Regulator family: RpiR
Regulator locus tag: PEPE_1041
Regulog: MurR - Lactobacillaceae
